LPS lipid A biosynthesis in Sulfurihydrogenibium sp. (strain YO3AOP1)

Class: Bacterial outer membrane biogenesis

Member: Lipid-A-disaccharide synthase, gene lpxB (SYO3AOP1_0140), UniProt B2V704, EC 2.4.1.182
  a lipid X + a UDP-2-N,3-O-bis[(3R)-3-hydroxyacyl]-alpha-D-glucosamine = a lipid A disaccharide + UDP + H(+) [RHEA:67828]
  Function: Condensation of UDP-2,3-diacylglucosamine and 2,3-diacylglucosamine-1-phosphate to form lipid A disaccharide, a precursor of lipid A, a phosphorylated glycolipid that anchors the lipopolysaccharide to the outer membrane of the cell.
  Evidence for the pathway: by sequence model
